# cholesterol 7alpha-monooxygenase
KEGG ortholog K00489
Symbol: CYP7A1
EC: 1.14.14.23

[Reactions catalysed]
- Cholesterol + Oxygen + [Reduced NADPH---hemoprotein reductase] <=> 7alpha-Hydroxycholesterol + [Oxidized NADPH---hemoprotein reductase] + H2O (R01463)
- Cholest-5-ene-3beta,26-diol + [Reduced NADPH---hemoprotein reductase] + Oxygen <=> 7alpha,27-Dihydroxycholesterol + [Oxidized NADPH---hemoprotein reductase] + H2O (R07372)
- Dehydroepiandrosterone + Oxygen + [Reduced NADPH---hemoprotein reductase] <=> 7alpha-Hydroxydehydroepiandrosterone + [Oxidized NADPH---hemoprotein reductase] + H2O (R08961)

[Pathways]
- Primary bile acid biosynthesis (map00120)
- Steroid hormone biosynthesis (map00140)
- Metabolic pathways (map01100)
- PPAR signaling pathway (map03320)
- Bile secretion (map04976)
- Cholesterol metabolism (map04979)

[Modules]
- Bile acid biosynthesis, cholesterol => cholate/chenodeoxycholate (M00104)

[Functional classification]
- KEGG Orthology (KO) > Brite Hierarchies > Protein families: metabolism > Cytochrome P450
- Enzymes > 1. Oxidoreductases > 1.14  Acting on paired donors, with incorporation or reduction of molecular oxygen > 1.14.14  With reduced flavin or flavoprotein as one donor, and incorporation of one atom of oxygen into the other donor > 1.14.14.23  cholesterol 7alpha-monooxygenase
- Cytochrome P450 > Cytochrome P450, animal type > CYP7 family

[Genes in model organisms]
- Homo sapiens (human): CYP7A1
- Mus musculus (house mouse): Cyp7a1
- Rattus norvegicus (rat): Cyp7a1
- Danio rerio (zebrafish): cyp7a1, cyp7a1b

[Cross-references]
- GO: 0008123

[References]
- Noshiro M and Okuda K. Molecular cloning and sequence analysis of cDNA encoding human cholesterol 7 alpha-hydroxylase. FEBS Lett 268:137-40 (1990) PMID:2384150
- Norlin M and Wikvall K. Enzymes in the conversion of cholesterol into bile acids. Curr Mol Med 7:199-218 (2007) doi:10.2174/156652407780059168
